Relations of Homo sapiens RPL13 in Comparative Toxicogenomics Database, through Pathway Commons
Pathway Commons computed the links between genes from records about chemicals. Many just mean that two genes share a chemical or a treatment in the cited papers.

RPL13 has its expression controlled by FGF2 [PMID 37664457]; INS [PMID 28628672].
RPL13 has its state changed by AQP7 [PMID 11972053, 32406909]; AQP9 [PMID 11972053, 19341753, 32406909]; AS3MT [PMID 28537708, 32406909]; CTSL [PMID 23968587, 32406909]; GSTO1 [PMID 16930657, 32406909]; OGA; PNP [PMID 12928150, 19248796, 32406909]; SLCO1B1 [PMID 16479312, 32406909].
RPL13 is affected by (-)-demecolcine [PMID 23649840]; (-)-epigallocatechin 3-gallate [PMID 22079256, 31195006]; 2,2',4,4'-Tetrabromodiphenyl ether [PMID 31675489]; 2,4,6-tribromophenol [PMID 31675489]; 2,4-dibromophenyl 2,4,6-tribromophenyl ether [PMID 31675489]; 3,3',5,5'-tetrabromobisphenol A [PMID 31675489]; 3-isobutyl-1-methyl-7H-xanthine [PMID 28628672]; 4,4'-sulfonyldiphenol [PMID 28628672, 34186270]; Aflatoxin B2 alpha [PMID 30157460]; Bisphenol B [PMID 34186270]; CD437 [PMID 12958071]; Cuprizon [PMID 34122009]; FR900359 [PMID 37730182]; Lactic Acid [PMID 30851411]; N(alpha)-methyl-L-tryptophan [PMID 31054353]; Vincristine [PMID 23649840]; acrolein [PMID 32699268, 32845096]; all-trans-retinoic acid [PMID 23724009]; alpha-pinene [PMID 32699268]; arsenite(3-) [PMID 32406909]; benzo[a]pyrene diol epoxide I [PMID 19150397]; bisphenol A [PMID 28628672, 31675489, 37567409, 37664457]; bisphenol F [PMID 28628672, 34186270]; cadmium atom [PMID 24376830]; caffeine [PMID 31195006].
RPL13 is affected by decabromodiphenyl ether [PMID 31675489]; dexamethasone [PMID 28628672]; doxorubicin [PMID 29385562]; enzyme inhibitor [PMID 23301498]; ethanol [PMID 29432896]; formaldehyde [PMID 20655997]; haloperidol [PMID 34122009]; hydralazine [PMID 17183730]; indometacin [PMID 28628672]; ivermectin [PMID 32959892]; methylmercury chloride [PMID 28001369]; ochratoxin A [PMID 22124623]; ozone [PMID 32699268, 32845096]; paracetamol [PMID 22230336]; perfluorohexanesulfonic acid [PMID 25812627]; perfluorononanoic acid [PMID 25812627]; perfluorooctane-1-sulfonic acid [PMID 25812627]; perfluorooctanoic acid [PMID 25812627, 26879310]; potassium chromate [PMID 22079256]; ribonucleotide; sodium arsenite [PMID 30528433]; valproic acid [PMID 17183730, 29154799]; vanadyl sulfate [PMID 16330358]; volatile organic compound [PMID 32699268].
RPL13 is in a complex with G3BP1.